L-tryptophan biosynthesis in Syntrophotalea carbinolica (strain DSM 2380 / NBRC 103641 / GraBd1) (Pelobacter carbinolicus)

Class: Amino-acid biosynthesis

Sub-pathway: L-tryptophan from chorismate
Step 2 of 5: Anthranilate phosphoribosyltransferase, gene trpD (Pcar_0732), UniProt Q3A6L6, EC 2.4.2.18
  N-(5-phospho-beta-D-ribosyl)anthranilate + diphosphate = 5-phospho-alpha-D-ribose 1-diphosphate + anthranilate [RHEA:11768]
  Cofactors: Mg(2+)
  Evidence for the pathway: by sequence model
Step 5 of 5: Tryptophan synthase alpha chain, gene trpA (Pcar_2241), UniProt Q3A2C7, EC 4.2.1.20
  (1S,2R)-1-C-(indol-3-yl)glycerol 3-phosphate + L-serine = D-glyceraldehyde 3-phosphate + L-tryptophan + H2O [RHEA:10532]
  Evidence for the pathway: by sequence model
